Signaling mechanisms of BCR-induced CSR
TRAF3 acts as a checkpoint of B cell receptor signaling to control antibody class switch recombination and anergy. Zhangguo Chen, et al. J Immunol. ;205(3):830-841. PMC7369235, F8

Ag stimulation of BCR activates proximal signaling elements, Syk, BTK and PLCγ2, whose activation triggers Ca2+ flux. Syk/BTK/PLCγ2 complex may activate additional unknown signaling pathway(s) to promote NF-κB2 precursor p100 synthesis. TRAF2 and TRAF3 block NIK activity. Thus, Syk/BTK/PLCγ2 complex cannot activate signaling components downstream of NF-κB2 p100, i.e., cannot activate NF-κB2 transcription factor to initiate AID expression. Removal of TRAF3 and/or TRAF2 leads to constitutively active NF-κB2 p52 via NIK and IKKα pathway. Active NF-κB2 complexes act together with additional factors to initiate AID transcription. AID protein targets Igh locus to induce CSR. During infection or immunization, CD40/CD40L or BAFF/BAFFR interaction recruits TRAF3/TRAF2 to membrane lipid rafts, which eventually causes TRAF3 degradation, a physiological situation of TRAF3-deficiency. TRAF3 degradation results in NIK and NF-κB2 complex activation. NF-κB2 activation is specifically required for the BCR to induce CSR. We propose that one critical function of co-stimulatory signals is to degrade TRAF3 to allow NF-κB2-dependent BCR-induced CSR that is essential for in vivo antibody responses. Of note, TRAF3 not only restricts Syk, BTK and PLCγ2 hyperactivation upon Ag stimulation but also blocks NF-κB2 activation, which may be especially important for maintaining autoreactive B-cell anergy.

Automatic matches of the figure's words to Homo sapiens gene names (unchecked): BCR, SYK, BTK, PLCG2, TRAF3, TRAF2, RELB, CD40, AICDA
